MNXR200179: reaction in the MetaNetX namespace

Reaction: malonyl-CoA (MNXM1106093) + TcsA polyketide synthase (MNXM1563140) = malonyl-[TcsA polyketide synthase] (MNXM1562974) + CoA (MNXM727276)
Mass and charge balanced.
Compounds:
- malonyl-CoA (MNXM1106093; chebi:57384), C24H33N7O19P3S, charge -5, SMILES CC(C)(COP(=O)([O-])OP(=O)([O-])OC[C@H]1O[C@@H](N2C=NC3=C2N=CN=C3N)[C@H](O)[C@@H]1OP(=O)([O-])[O-])[C@@H](O)C(=O)NCCC(=O)NCCSC(=O)CC(=O)[O-]
- TcsA polyketide synthase (MNXM1563140; metacycM:TcsA-PKS), C14H25N3O8PS*2, charge -1, SMILES [*]N[C@@H](COP(=O)([O-])OCC(C)(C)[C@@H](O)C(=O)NCCC(=O)NCCS)C([*])=O
- malonyl-[TcsA polyketide synthase] (MNXM1562974; metacycM:Malonyl-TcsA-PKS), C17H26N3O11PS*2, charge -2, SMILES [*]N[C@@H](COP(=O)([O-])OCC(C)(C)[C@@H](O)C(=O)NCCC(=O)NCCSC(=O)CC(=O)[O-])C([*])=O
- CoA (MNXM727276; chebi:57287), C21H32N7O16P3S, charge -4, SMILES CC(C)(COP(=O)([O-])OP(=O)([O-])OC[C@H]1O[C@@H](N2C=NC3=C2N=CN=C3N)[C@H](O)[C@@H]1OP(=O)([O-])[O-])[C@@H](O)C(=O)NCCC(=O)NCCS

The same reaction in each source database:
- MetaCyc RXN-23640: malonyl-CoA + TcsA polyketide synthase => malonyl-[TcsA polyketide synthase] + coenzyme A
